# beta-ribofuranosylphenol 5'-phosphate synthase
EC 2.4.2.54
Class: Transferases > Glycosyltransferases > Pentosyltransferases
Systematic name: 5-phospho-alpha-D-ribose-1-diphosphate:4-hydroxybenzoate 5-phospho-beta-D-ribofuranosyltransferase (decarboxylating)
Also called: beta-RFAP synthase (incorrect); beta-RFA-P synthase (incorrect); AF2089 (gene name); MJ1427 (gene name); beta-ribofuranosylhydroxybenzene 5'-phosphate synthase; 4-(beta-D-ribofuranosyl)aminobenzene 5'-phosphate synthase (incorrect); beta-ribofuranosylaminobenzene 5'-phosphate synthase (incorrect); 5-phospho-alpha-D-ribose 1-diphosphate:4-aminobenzoate 5-phospho-beta-D-ribofuranosyltransferase (decarboxylating) (incorrect)

[Reaction]
5-phospho-alpha-D-ribose 1-diphosphate + 4-hydroxybenzoate = 4-(beta-D-ribofuranosyl)phenol 5'-phosphate + CO2 + diphosphate

[Reactions in KEGG]
5-Phospho-alpha-D-ribose 1-diphosphate + 4-Aminobenzoate <=> 4-(beta-D-Ribofuranosyl)aniline 5'-phosphate + CO2 + Diphosphate (R10337)
5-Phospho-alpha-D-ribose 1-diphosphate + 4-Hydroxybenzoate <=> 4-(beta-D-Ribofuranosyl)phenol 5'-phosphate + CO2 + Diphosphate (R11102)

[Substrates]
5-phospho-alpha-D-ribose 1-diphosphate; 4-hydroxybenzoate

[Products]
4-(beta-D-ribofuranosyl)phenol 5'-phosphate; CO2; diphosphate

[Pathways]
Folate biosynthesis (map00790)

[Comment]
The enzyme is involved in biosynthesis of tetrahydromethanopterin in archaea. It can utilize both 4-hydroxybenzoate and 4-aminobenzoate as substrates, but only the former is known to be produced by methanogenic archaea [4]. The activity is dependent on Mg2+ or Mn2+ [1].

[Orthologs]
beta-ribofuranosylaminobenzene 5'-phosphate synthase (K06984)

[History]
EC 2.4.2.54 created 2013, modified 2014, modified 2015

[References]
Rasche ME and White RH. Mechanism for the enzymatic formation of 4-(beta-D-ribofuranosyl)aminobenzene 5'-phosphate during the biosynthesis of methanopterin. Biochemistry 37:11343-51 (1998) PMID:9698382
Scott JW and Rasche ME. Purification, overproduction, and partial characterization of beta-RFAP synthase, a key enzyme in the methanopterin biosynthesis pathway. J Bacteriol 184:4442-8 (2002) PMID:12142414
Dumitru RV and Ragsdale SW. Mechanism of 4-(beta-D-ribofuranosyl)aminobenzene 5'-phosphate synthase, a key enzyme in the methanopterin biosynthetic pathway. J Biol Chem 279:39389-95 (2004) PMID:15262968
White RH. The conversion of a phenol to an aniline occurs in the biochemical formation of the 1-(4-aminophenyl)-1-deoxy-D-ribitol moiety in methanopterin. Biochemistry 50:6041-52 (2011) PMID:21634403
Bechard ME et al. Purification, kinetic characterization, and site-directed mutagenesis of Methanothermobacter thermautotrophicus RFAP Synthase Produced in Escherichia coli. AIMS Microbiol 5:186-204 (2019) PMID:31663056
